Text mining of the figure suggests these Homo sapiens genes: HGF, EGFR, PTEN, MMP10, PTOS2, GAB2, PLG, AKAP12, CDC42, RAC1, CCL20, HBEGF, ATF2, CDK2

Caption: Boolean network model of the HGF-induced keratinocyte migration. Nodes are connected by directed edges, where black and red connections denote activating and inhibitory interactions, respectively. Red nodes represent transcriptionally regulated proteins, yellow nodes are endpoints of the network. ‘AND’ ‘gates are denoted by blue dots and ‘OR’ gates are found where more than one edge connects to single node. Dashed edges denote interactions that have not been considered, when calculating the steady state and are shown for completeness
Paper: Boolean approach to signalling pathway modelling in HGF-induced keratinocyte migration. Amit Singh, et al. Bioinformatics. 2012 Sep 15;28(18):i495-i501. PMC3436837, F1
Pathway figure: Boolean network model of the HGF-induced keratinocyte migration
